3-ethylphenol
Homo sapiens, Comparative Toxicogenomics Database, MeSH C497701

3-ethylphenol results in increased activity of protein:
- TRPA1, TRPV3 (PMID 29658714)
